Target: FOXN4
Organism: Homo sapiens
Identifier: Q96NZ1
Protein name: Forkhead box protein N4

Regulation collected from pathway and interaction resources:
1. MEIS1 (Homeobox protein Meis1) induces transcription of FOXN4 [ExTRI, NTNU.Curated; PMID 24244849]

Intercellular roles and location: intracellular